Pathway figure: Mesenchymal stem cells in cancer progression and anticancer therapeutic resistance
Paper: Mesenchymal stem cells in cancer progression and anticancer therapeutic resistance. Xiuyun Xuan, et al. Cancer Cell Int. 2021;21:595. PMC8570012, F1
Candidate Homo sapiens genes, from OCR of the figure and alias matching: CCL5, MSC, CCL8, CXCR1, HIC1, EGF, CXCL1, STAT3, CXCL10
Candidate Mus musculus genes, from OCR of the figure and alias matching: Ccl5, Msc, Caf, Ccl8, Cxcr1, Hic1, Egf, Cxcl1, Stat3, Cxcl10

Caption: Roles of MSCs in cancer progression and therapeutic resistance. MSCs are well known for homing to tumor sites, where they play crucial roles in cancer parthenogenesis and therapeutic resistance. Several factors are involved in the process, such as SDF-1α, MMP-2, CXCR1 and CCL8. Proliferation: mediators (i.e., PGE2, lactate and TGF-β1) secreted by anti-inflammatory MSCs inhibited tumor cell death to further support tumor growth. Metastasis: MSCs are able to transform into CSCs or CAFs, which drives tumor heterogeneity. Moreover, several factors (i.e., CCL5, TGF-β and IFN-γ) produced by MSCs induced EMT, which contributed to metastasis. Apoptosis: several chemokines (i.e., VEGF, bFGF, PDGF and TGF-β) by MSCs recruited immune cells to tumor sites, thereby inducing anticancer immunity. In contrast, MSCs reduced cancer cell growth via paracrine inhibition of AKT and Wnt signaling pathways, which contribute to cancer cell proliferation. Immunosuppression: MSCs inhibited the anti-tumor immune response, including innate and adaptive immune responses. In adaptive immune responses, MSCs elicited Th2-polarized immune response, and indirectly triggered the development of Treg cells. Moreover, MSCs inhibited antigen triggered immunoglobulin release and slowed B cell proliferation. In innate immune responses, MSCs inhibited IFN-γ production in NK cells, and DCs maturation and function. Moreover, MSC induced a transition from inflammatory M1 macrophages to a pro-tumorigenic alternatively activated M2 state. In addition, trained neutrophils acquired immunosuppressive activity. Angiogenesis: MSCs secreted angiogenic factors (i.e., VEGF, HIF1α and βFGF) to promote angiogenesis, which contributes to cancer progression. Therapeutic resistance: paracrine or systematically secreting molecules (i.e., PIFAs, IL-6, EGF and IGF) by MSCs reduced tumor cell death, thereby inducing therapeutic resistance. In contrast, MSCs also suppress cancer pathogenesis and sensitize cancer cells to therapy by blocking the STAT3 pathway. MSCs support the CSC niche to further promote resistance to therapeutics, including CXCL7 and IL-6. In addition, several tumor suppressor genes in MSCs, such as RassF1A and HIC1, were methylated, thus indicating that MSCs transform into CSCs. Notably, tumor cells released IL-1, which induced MSCs to secrete several mediators (i.e., IL-6, IL-8 and CXCL1). These mediators together induce the formation of CSCs. Furthermore, MSCs significantly increased CXCL10 expression, which further promoted CSC proliferation when the CXCL10 receptor (CXCR3) was overexpressed on CSCs. As a result, they altogether increased tumor growth and enhanced therapeutic resistance
